Peptidoglycan biosynthesis in Salmonella paratyphi A (strain AKU_12601)

Class: Cell wall biogenesis

Member: D-alanine--D-alanine ligase, gene ddl (SSPA0128), UniProt B5BLC4, EC 6.3.2.4
  2 D-alanine + ATP = D-alanyl-D-alanine + ADP + phosphate + H(+) [RHEA:11224]
  Cofactors: Mg(2+), Mn(2+)
  Location: Cytoplasm
  Function: Cell wall formation.
  Evidence for the pathway: by sequence model
Member: Phospho-N-acetylmuramoyl-pentapeptide-transferase, gene mraY (SSPA0123), UniProt B5BLB9, EC 2.7.8.13
  UDP-N-acetyl-alpha-D-muramoyl-L-alanyl-gamma-D-glutamyl-meso-2,6-diaminopimeloyl-D-alanyl-D-alanine + di-trans,octa-cis-undecaprenyl phosphate = di-trans,octa-cis-undecaprenyl diphospho-N-acetyl-alpha-D-muramoyl-L-alanyl-D-glutamyl-meso-2,6-diaminopimeloyl-D-alanyl-D-alanine + UMP [RHEA:28386]
  Cofactors: Mg(2+)
  Location: Cell inner membrane; Multi-pass membrane protein
  Evidence for the pathway: by sequence model
Member: Biosynthetic peptidoglycan transglycosylase, gene mtgA (SSPA2981), UniProt B5BGN2, EC 2.4.99.28
  [GlcNAc-(1->4)-Mur2Ac(oyl-L-Ala-gamma-D-Glu-L-Lys-D-Ala-D-Ala)](n)-di-trans,octa-cis-undecaprenyl diphosphate + beta-D-GlcNAc-(1->4)-Mur2Ac(oyl-L-Ala-gamma-D-Glu-L-Lys-D-Ala-D-Ala)-di-trans,octa-cis-undecaprenyl diphosphate = [GlcNAc-(1->4)-Mur2Ac(oyl-L-Ala-gamma-D-Glu-L-Lys-D-Ala-D-Ala)](n+1)-di-trans,octa-cis-undecaprenyl diphosphate + di-trans,octa-cis-undecaprenyl diphosphate + H(+) [RHEA:23708]
  Location: Cell inner membrane; Single-pass membrane protein
  Evidence for the pathway: by sequence model
Member: UDP-N-acetylglucosamine 1-carboxyvinyltransferase, gene murA (SSPA2962), UniProt B5BGL3, EC 2.5.1.7
  phosphoenolpyruvate + UDP-N-acetyl-alpha-D-glucosamine = UDP-N-acetyl-3-O-(1-carboxyvinyl)-alpha-D-glucosamine + phosphate [RHEA:18681]
  Location: Cytoplasm
  Function: Cell wall formation. Adds enolpyruvyl to UDP-N-acetylglucosamine.
  Evidence for the pathway: by sequence model
Member: UDP-N-acetylmuramate--L-alanine ligase, gene murC (SSPA0127), UniProt B5BLC3, EC 6.3.2.8
  UDP-N-acetyl-alpha-D-muramate + L-alanine + ATP = UDP-N-acetyl-alpha-D-muramoyl-L-alanine + ADP + phosphate + H(+) [RHEA:23372]
  Location: Cytoplasm
  Evidence for the pathway: by sequence model
Member: UDP-N-acetylglucosamine--N-acetylmuramyl-(pentapeptide) pyrophosphoryl-undecaprenol N-acetylglucosamine transferase, gene murG (SSPA0126), UniProt B5BLC2, EC 2.4.1.227
  di-trans,octa-cis-undecaprenyl diphospho-N-acetyl-alpha-D-muramoyl-L-alanyl-D-glutamyl-meso-2,6-diaminopimeloyl-D-alanyl-D-alanine + UDP-N-acetyl-alpha-D-glucosamine = di-trans,octa-cis-undecaprenyl diphospho-[N-acetyl-alpha-D-glucosaminyl-(1->4)]-N-acetyl-alpha-D-muramoyl-L-alanyl-D-glutamyl-meso-2,6-diaminopimeloyl-D-alanyl-D-alanine + UDP + H(+) [RHEA:31227]
  Location: Cell inner membrane; Peripheral membrane protein; Cytoplasmic side
  Function: Cell wall formation. Catalyzes the transfer of a GlcNAc subunit on undecaprenyl-pyrophosphoryl-MurNAc-pentapeptide (lipid intermediate I) to form undecaprenyl-pyrophosphoryl-MurNAc-(pentapeptide)GlcNAc (lipid intermediate II).
  Evidence for the pathway: by sequence model
Member: Glutamate racemase, gene murI (SSPA3694), UniProt B5BJP1, EC 5.1.1.3
  L-glutamate = D-glutamate [RHEA:12813]
  Evidence for the pathway: by sequence model
